Relations of Homo sapiens MAGEL2 in Comparative Toxicogenomics Database, through Pathway Commons
Gene-to-gene relations here were derived automatically, often by joining two papers through a shared chemical. They need not mean that one gene acts on the other.

MAGEL2 has its expression controlled by NOG [PMID 27188386].
MAGEL2 has its state changed by OGA.
MAGEL2 is affected by (+)-catechin [PMID 24763279]; Arsenic [PMID 25304211]; aflatoxin B1 [PMID 27153756]; benzo[a]pyrene [PMID 27901495]; bisphenol A [PMID 31601247]; copper(II) sulfate [PMID 19549813]; dorsomorphin [PMID 27188386]; enzyme inhibitor [PMID 23301498]; silicon dioxide [PMID 25895662]; sunitinib [PMID 31533062]; thimerosal [PMID 27188386]; trichostatin A [PMID 24935251, 26272509, 27188386]; valproic acid [PMID 24935251, 25979313, 29154799]; vorinostat [PMID 27188386].